demethoxysulfazecin (cpd48037) in ModelSEED biochemistry

formula C11H17N4O8S, charge -1, mass 365.337; SMILES C[C@@H](NC(=O)CC[C@@H]([NH3+])C(=O)[O-])C(=O)N[C@H]1CN(S(=O)(=O)[O-])C1=O; InChIKey IXUFVXPIAKNPRR-QYNIQEEDSA-M

MetaCyc CPD-25887

Formed in:
- a D-glutamyl-gamma-D-alanyl-N-sulfo-L-2,3-diaminopropanoyl-[SulM L-2,3-diaminopropanoate-carrier protein domain] <=> demethoxysulfazecin + a [SulM L-2,3-diaminopropanoate-carrier protein domain] (rxn57627)
Consumed in:
- O2 + 2-Oxoglutarate + demethoxysulfazecin => CO2 + Succinate + demethylsulfazecin (rxn59092)